The essential role of the phosphorylated pathway of serine biosynthesis in Arabidopsis
The essential role of the phosphorylated pathway of serine biosynthesis in Arabidopsis. Jesús Muñoz-Bertomeu, et al. Plant Signal Behav. 2013 Nov;8(11):e27104. PMC4091574, F1

Figure 1. Pathways of serine biosynthesis in plants and simplified scheme showing the main metabolites synthesized from serine. The metabolic link between plastidial glycolytic GAPCp and the Phosphorylated Pathway is also illustrated. The enzymes participating in each pathway are as follows. Photorespiratory pathway (Glycolate pathway): GDC, glycine decarboxylase; SHMT, serine hydroxymethyltransferase. Glycerate pathway: PGAP, 3-phosphoglycerate phosphatase; GDH, glycerate dehydrogenase; AH-AT, alanine-hydroxypyruvate aminotransferase. Phosphorylated pathway: PGDH, 3-phosphoglycerate dehydrogenase; PSAT, 3-phosphoserine aminotransferase; PSP, 3-phosphoserine phosphatase. Plastidial glycolysis: GAPCp, plastidial glyceraldehyde 3-phosphate dehydrogenase; PGKp, plastidial phosphoglycerate kinase. Broken lines indicate several enzymatic reactions. Abbreviations used for metabolites: THF, tetrahydrofolate. 5,10-CH2-THF, 5,10-methylene-tetrahydrofolate. 3-PGA, 3-phosphoglycerate. 3-PHP, 3-phosphohydroxypyruvate. 3-PS, 3-phosphoserine; GAP, glyceraldehyde phosphate; 1,3BisPGA, 1,3 Bisphosphoglycerate.
